EC 3.2.1.1: alpha-amylase (BRENDA) (part 43 of 48)

Stability:
- 29% loss of activity of shoot enzyme after treatment with Staphylococcus aureus V8 protease after 30 min at room temperature. 25% loss of activity of shoot enzyme after treatment with proteinase K after 30 min at room temperature. 20% loss of activity of shoot enzyme after treatment with trypsin/chymotrypsin after 30 min at room temperature; Pisum sativum [Beers 1990]
- at 65°C the enzyme is nearly 8times more stable in presence of Ca2+. Ca2+ increases the melting temperature from 66°C to 73°C; Thermomyces lanuginosus [Mishra 1996]
- bovine serum albumin protects from thermal denaturation at 60°C, no protection at 80°C; Thermomonospora vulgaris [Allam 1975]
- Ca2+ and Na+ stabilize at higher reaction temperatures; Bacillus licheniformis [Bajpai 1989]
- Ca2+ partially stabilizes against heat inactivation; Pisum sativum [Beers 1990]
- Ca2+ stabilizes; Bacillus subtilis, Thermoactinomyces vulgaris, Paecilomyces sp. (in: Eurotiomycetes) [Hayashida 1988, Shimizu 1978, Zenin 1983]
- Ca2+ stabilizes under combined pressuretemperature treatments in the range of 0.1800 MPa and 3075°C; Hordeum vulgare [Buckow 2007]
- Ca2+ strongly stabilizes alpha-amylase while EDTA reduces its stability; Geobacillus sp. [Mollania 2010]
- Ca2+, 0.5 mM, and Na+, 12.5 mM, completely protect from thermoinactivation at 60°C; Bacillus sp. (in: Bacteria) [Ikawa 1998]
- Co2+ activates and enhances structural enzyme stability; Bacillus amyloliquefaciens [De 2005]
- compared to non-halophilic ones, haloarchaeal alpha-amylases present a different 3D structure organization, to maintain their stability and activity in high salt concentrations. Their structure is characterized by (1) an increase in strategically positioned coil regions, (2) an under-representation of alpha-helix and beta-strand forming regions, (3) highly acidic and negatively charged surface, and (4) the presence of intraprotein interactions such as salt bridges and significantly lower proportion of hydrophobic interactions. In a salty environment, the hydrophobic residues of newly synthesized proteins are exposed to high salt concentrations, leading to non-specific inter- or intramolecular interactions of their side chains, which may compete with proper intramolecular burial within the correct conformation. These features might contribute to avoid aggregation by enabling flexible but stable conformation changes at high salt concentrations; Haloarcula hispanica, Halalkalicoccus jeotgali, Haloarcula marismortui [Zorgani 2014]
- entrapment within calcium alginate gel beads improves the thermal ans storage stability of alpha-amylase; Aspergillus sclerotiorum [Yagar 2008]
- enzyme immobilization on Celite increases its stability; Penicillium griseofulvum [Ertan 2006]
- ethylene glycol, glycerol, erythritol, xylitol and sorbitol stabilize. The half-life of the enzyme in 4 M sorbitol at 60°C is 2000fold longer than in pure water; Aspergillus oryzae [Graber 1989]
- free Ca2+, slight stabilization; Pyrococcus furiosus [Laderman 1993]
- guanidine HCl, 1 M, 27% loss of activity, significant decrease in activity at 2 M; Pyrococcus furiosus [Laderman 1993]
- halophilic enzyme, partially denatured at low salt concentrations, stable over a broad range of NaCl concentrations, from 0.5 to 4.5 M. Stability with KCl is equal to that with NaCl, indicating that the type of monovalent cation is not critical to the stability; Haloarcula japonica [Onodera 2013]
- moderate protease susceptibility; Pyrococcus furiosus [Laderman 1993]
- more than 90% of enzyme activity is preserved even after 40 min of incubation at 60°C in the presence of 40% (w/v) glycerol; Bacillus sp. (in: Bacteria) [Yadav 2009]
- more than 90% of enzyme activity is preserved even after 40 min of incubation at 60°C in the presence of 40% (w/v) sorbitol; Bacillus sp. (in: Bacteria) [Yadav 2009]
- more than 90% of enzyme activity is preserved even after 40 min of incubation at 60°C in the presence of 40% (w/v) sucrose; Bacillus sp. (in: Bacteria) [Yadav 2009]
- more than 90% of enzyme activity is preserved even after 40 min of incubation at 60°C in the presence of 40% (w/v) trehalose, in the presence of 20% (w/v) trehalose 45% activity is retained even at 80°C; Bacillus sp. (in: Bacteria) [Yadav 2009]
- NaCl is required for enzyme stability; Haloarcula hispanica [Hutcheon 2005]
- no loss of activity after dialysis of the purified enzyme overnight at 4°C against 100 mM MES buffer (pH 6.5) containing 1 mM EDTA; Pyrococcus sp. [Tachibana 1996]
- pH 7, 20°C, stable against 6 M urea in presence of dialyzable Ca2+. In absence of dialyzable Ca2+, urea at less than 4 M denatures; Aspergillus oryzae [Takagi 1971]
- polyethylene glycol 8000 and Tween 20, 40, and 80 stabilized the enzyme activity; Geobacillus thermoleovorans [Uma Maheswar Rao 2007]
- pressure up to 200 MPa significantly stabilizs the enzyme against temperature-induced inactivation; Hordeum vulgare [Buckow 2007]
- repeated freezing at -5°C and thawing has no effect; Aspergillus flavus [Ali 1989]
- resistant to protease denaturation; Homo sapiens [Rick 1974]
- soluble enzyme loses 73% of its activity, enzyme immobilized on aminoalkylsilane-alumina loses 29% of its activity, enzyme immobilized on DEAE-cellulose loses 23% of its activity, enzyme immobilized on chitin loses 2% of its activity, enzyme immobilized on polyacrylamide loses 12% of its activity, after 60 min at 60°C; Bacillus subtilis [Abdel-Naby 1998]
- stabilization by Ca2+, alpha-amylase PA; Bacillus licheniformis [Lee 2006b]
- stable against denaturation by SDS; Aspergillus oryzae [Takagi 1971]
- stable in presence of 8 M urea; Thermomonospora vulgaris [Allam 1975]
- starch protects alpha-amylase against thermal inactivation; Mycothermus thermophilus [Aquino 2003a]
- the activity is almost negligible with acetate and phosphate buffers at any pH value, and higher in glycine-KOH buffer than in bis-Tris propane at pH from 9.0 to 10.5, the Amy1 protein shows a significant activity in MOPS and Tris-HCl buffers. At high concentration, the protein keeps its enzymatic activity for several days; Anabaena sp. [Reyes-Sosa 2010]
- the enzyme has resistance against protease; Geobacillus sp. [Dheeran 2010]
- the enzyme is stable from 2 to 4 M NaCl; Haloferax mediterranei [Perez-Pomares 2003]
- the enzyme is stable under NaCl concentrations between 1.8 and 4.8 M in the absence or presence of chloroform; Haloarcula sp. [Fukushima 2005]
- the enzyme shows good resistance to urea; Bacillus sp. (in: Bacteria) [Kubrak 2010]
- the non-glycosylated enzyme form is more sensitive to inactivation by both the proteolytic enzyme trypsin and high temperature; Saitozyma flava [de Barros 2009]
- the purified enzyme is highly stable in the presence of 30% glycerol; Anoxybacillus sp. AH1 [Acer 2016]
- thiourea stabilizes; Laceyella sacchari [Shukla 2015]
- tryptolytic digestion of the enzyme produces two fragments, TF18K and TF38K, and no further fragments can be seen after 6 h incubation. Presence of antiTF18K leads to significant stabilization of the enzyme.; Bacillus licheniformis [Ghasemi 2007]
- unfolding kinetics with guanidinium hydrochloride followed at concentrations in the range of 2.8-7.8 M by kinetic stopped-flow fluorescence measurements. At concentrations higher than 6 M, two unfolding phases are detected, whereas one phase is observed at concentrations lower than 5 M. These results suggest that the first reversible step of unfolding is slower than the second irreversible step at low guanidinium hydrochloride concentrations, whereas the rates of these two steps are opposite at high concentrations; Vigna radiata [Tripathi 2008]
- unfolding kinetics, unfolding induced by guanidine hydrochloride; Bacillus amyloliquefaciens, Bacillus licheniformis [Fitter 2004]
- urea, 1 M, 13% loss of activity, significant decrease in activity at 2 M; Pyrococcus furiosus [Laderman 1993]
- wild-type andmutant enzymes exhibit sensitivity towards GdnHCl-induced denaturation; Bacillus sp. (in: Bacteria) [Chi 2010]

Storage:
- -20°C, purified enzyme, 20 mM MES, pH 6.5, at least 4 months without loss of activity; Vibrio sp. [Najafi 2005a]
- 0-4°C or -20°C, stable for months; Homo sapiens [Rick 1974]
- 0°C or -20°C, 25 mM Tris-HCl, 100 mM KCl, pH 7.5 or 50 mM Tris-HCl, pH 7.5, stable for at least 9 days; Lysobacter brunescens [von Tigerstrom 1987]
- 4°C or -20°C, parotid enzyme is extremely stable for several months, pancreatic enzyme is stable for 7-9 days; Homo sapiens [Stiefel 1973]
- 4°C, 50 mM 2-[N-morpholino]ethanesulfonic acid, pH 6.1, several months, no loss of activity; Gracilibacillus dipsosauri [Deutch 2002]
- 4°C, concentrated purified recombinant AMY1-SBD fusion enzyme, 50 mM MES, pH 6.5, 5 mM CaCl2, stable; Hordeum vulgare [Juge 2006]
- 4°C, Tris-chloride buffer, pH 7.4, stable for 7 weeks; Apis mellifera [Babacan 2007]
- enzyme immobilization on Celite increases the storage stability; Penicillium griseofulvum [Ertan 2006]
- spry-dried enzyme, after 6 months in liquid detergent, 90% of its original activity retained. After 1 year the activity decreases to 61%. The activity of the enzyme in solid detergent is almost invariant. In presence of commercial proteases salvinase and alcalase the enzyme activity decreases by 22 and 18%, respectively, after 6 months; Geobacillus stearothermophilus [Khemakhem 2009]
- the activity in roots at 4-16°C during storage is retardedly increased; Chaerophyllum bulbosum [Geoffriau 2005]

Oxidation stability:
- activity of AmyUS100DELTAIG and Termamyl300 (commercial amylase used in detergent) are instantaneously decreased in the presence of 1.8 M H2O2, whereas AmyUSDELTAIG/M197A retains 85% of its original activity. 70% of the mutantM197A activity is retained after 60 min of treatment at 60°C. Termamyl300 retains 20% of its original activity and AmyUS100DELTAIG is totally inactivated. These results confirm the importance of Met197 in the oxidative sensibility, situated in the cavity of the active site; Geobacillus stearothermophilus [Khemakhem 2009]
- strongly resistant to chemical oxidation, 20% loss of activity after 1 h incubation with 1.8 M H2O2; Bacillus sp. (in: Bacteria) [Hagihara 2001]
- the enzyme mutants are more stable to H2O2 than the wild-type enzyme, overview; Bacillus sp. (in: Bacteria) [Chi 2010]
- the enzyme shows good resistance to H2O2; Bacillus sp. (in: Bacteria) [Kubrak 2010]

Organic solvents:
- enzyme TfAmy48 shows extreme stability and tolerance towards organic solvents. After 24 h, TfAmy48 shows a stimulatory effect in the majority of hydrophilic organic solvents, including DMSO, ethanol, chloroform, and DMF with a residual activity of 110, 115, 140, and 155%, respectively. No of poor effects on enzyme activity by 25% v/v of isopropyl alcohol, isopropanol, n-decane, toluene, n-hexanol, n-butanol, and methanol; Tepidimonas fonticaldi [Allala 2019]
- the enzyme activity is poorly affected by 10-20% of methanol, ethanol, chloroform, isoamylalcohol, and hexane after 30 min at room temperature; Bacillus licheniformis [Wu 2018]
- the enzyme is not or poorly affected by 10-30% of methanol, ethanol, and isoamylalcohol, and slightly activated by tert-butyl alcohol, overview; Aspergillus oryzae [Bhanja Dey 2015]
- 2-propanol (loss of 83% activity at 10% 2-propanol after 30 min at room temperature); Bacillus licheniformis [Wu 2018]
- Acetone (2 h, 50% v/v, 9.5% residual activity); Halorubrum xinjiangense [Moshfegh 2013]
- Acetone (20% (v/v), 25°C, pH 8.5, 2 h, 69% residual activity. 50% (v/v), 25°C, pH 8.5, 2 h, 9.5% residual activity); Halorubrum xinjiangense [Moshfegh 2013]
- Acetone (at 20% v/v, loss of 96.8% activity); Haloterrigena turkmenica [Santorelli 2016]
- Acetone (loss of 15% activity at 20% acetone after 30 min at room temperature); Bacillus licheniformis [Wu 2018]
- acetonitrile (75% inhibition at 25% v/v); Tepidimonas fonticaldi [Allala 2019]
- benzene (55% inhibition at 25% v/v); Tepidimonas fonticaldi [Allala 2019]
- benzene (stable in presence of); Haloarcula sp. [Fukushima 2005]
- Butanol (2 h, 50% v/v, 121.3% residual activity); Halorubrum xinjiangense [Moshfegh 2013]
- Butanol (20% (v/v), 25°C, pH 8.5, 2 h, 130% residual activity. 50% (v/v), 25°C, pH 8.5, 2 h, 121.3% residual activity); Halorubrum xinjiangense [Moshfegh 2013]
- Butanol (loss of 89% activity at 10% butanol after 30 min at room temperature); Bacillus licheniformis [Wu 2018]
- chloroform (2 h, 50% v/v, 73.4% residual activity); Halorubrum xinjiangense [Moshfegh 2013]
- chloroform (20% (v/v), 25°C, pH 8.5, 2 h, 88.4% residual activity. 50% (v/v), 25°C, pH 8.5, 2 h, 73.4% residual activity); Halorubrum xinjiangense [Moshfegh 2013]
- chloroform (at 20% v/v, activates by 5.7% activity); Haloterrigena turkmenica [Santorelli 2016]
- chloroform (stable in presence of); Haloarcula sp. [Fukushima 2005]
- cyclohexane (2 h, 50% v/v, 124.5% residual activity); Halorubrum xinjiangense [Moshfegh 2013]
- cyclohexane (20% (v/v), 25°C, pH 8.5, 2 h, 178% residual activity. 50% (v/v), 25°C, pH 8.5, 2 h, 124.5% residual activity); Halorubrum xinjiangense [Moshfegh 2013]
- cyclohexanol (2 h, 50% v/v, 58% residual activity); Halorubrum xinjiangense [Moshfegh 2013]
- cyclohexanol (20% (v/v), 25°C, pH 8.5, 2 h, 76% residual activity. 50% (v/v), 25°C, pH 8.5, 2 h, 58% residual activity); Halorubrum xinjiangense [Moshfegh 2013]
- cyclohexanone (2 h, 50% v/v, 56% residual activity); Halorubrum xinjiangense [Moshfegh 2013]
- cyclohexanone (20% (v/v), 25°C, pH 8.5, 2 h, 64.5% residual activity. 50% (v/v), 25°C, pH 8.5, 2 h, 56% residual activity); Halorubrum xinjiangense [Moshfegh 2013]
- decane (2 h, 50% v/v, 138% residual activity); Halorubrum xinjiangense [Moshfegh 2013]
- decane (20% (v/v), 25°C, pH 8.5, 2 h, 140.7% residual activity. 50% (v/v), 25°C, pH 8.5, 2 h, 138% residual activity); Halorubrum xinjiangense [Moshfegh 2013]
- dioxane (2 h, 50% v/v, 90% residual activity); Halorubrum xinjiangense [Moshfegh 2013]
- dioxane (20% (v/v), 25°C, pH 8.5, 2 h, 100% residual activity. 50% (v/v), 25°C, pH 8.5, 2 h, 90% residual activity); Halorubrum xinjiangense [Moshfegh 2013]
- dodecane (2 h, 50% v/v, 102% residual activity); Halorubrum xinjiangense [Moshfegh 2013]
- dodecane (20% (v/v), 25°C, pH 8.5, 2 h, 186% residual activity. 50% (v/v), 25°C, pH 8.5, 2 h, 102% residual activity); Halorubrum xinjiangense [Moshfegh 2013]
- Ethanol (10% ethanol, 65% residual activity); Lichtheimia ramosa [De Oliveira 2016]
- Ethanol (2 h, 50% v/v, 80% residual activity); Halorubrum xinjiangense [Moshfegh 2013]
- Ethanol (20% (v/v), 25°C, pH 8.5, 2 h, 110% residual activity. 50% (v/v), 25°C, pH 8.5, 2 h, 80% residual activity); Halorubrum xinjiangense [Moshfegh 2013]
- Ethanol (at 20% v/v, loss of 88.3% activity); Haloterrigena turkmenica [Santorelli 2016]
- Ethyl acetate (55% inhibition at 25% v/v); Tepidimonas fonticaldi [Allala 2019]
- heptane (2 h, 50% v/v, 91.7% residual activity); Halorubrum xinjiangense [Moshfegh 2013]
- heptane (20% (v/v), 25°C, pH 8.5, 2 h, 110% residual activity. 50% (v/v), 25°C, pH 8.5, 2 h, 91.7% residual activity); Halorubrum xinjiangense [Moshfegh 2013]
- hexadecane (20% (v/v), 25°C, pH 8.5, 2 h, 260% residual activity. 50% (v/v), 25°C, pH 8.5, 2 h, 145% residual activity); Halorubrum xinjiangense [Moshfegh 2013]
- hexane (2 h, 50% v/v, 101% residual activity); Halorubrum xinjiangense [Moshfegh 2013]
- hexane (20% (v/v), 25°C, pH 8.5, 2 h, 120% residual activity. 50% (v/v), 25°C, pH 8.5, 2 h, 101% residual activity); Halorubrum xinjiangense [Moshfegh 2013]
- isooctane (15% inhibition at 25% v/v); Tepidimonas fonticaldi [Allala 2019]
- Methanol (2 h, 50% v/v, 49.3% residual activity); Halorubrum xinjiangense [Moshfegh 2013]
- Methanol (20% (v/v), 25°C, pH 8.5, 2 h, 75% residual activity. 50% (v/v), 25°C, pH 8.5, 2 h, 49.3% residual activity); Halorubrum xinjiangense [Moshfegh 2013]
- Methanol (at 20% v/v, loss of 89.8% activity); Haloterrigena turkmenica [Santorelli 2016]
- n-Butanol (at 20% v/v, loss of 70.8% activity); Haloterrigena turkmenica [Santorelli 2016]
- n-decane (stable in presence of); Haloarcula sp. [Fukushima 2005]
- n-heptane (25% inhibition at 25% v/v); Tepidimonas fonticaldi [Allala 2019]
- n-hexane (at 20% v/v, activates by 9.5% activity); Haloterrigena turkmenica [Santorelli 2016]
- n-nonane (stable in presence of); Haloarcula sp. [Fukushima 2005]
- n-octane (10% inhibition at 25% v/v); Tepidimonas fonticaldi [Allala 2019]
- n-propanol (at 20% v/v, loss of 87.5% activity); Haloterrigena turkmenica [Santorelli 2016]
- nonane (2 h, 50% v/v, 136% residual activity); Halorubrum xinjiangense [Moshfegh 2013]
- nonane (20% (v/v), 25°C, pH 8.5, 2 h, 216.3% residual activity. 50% (v/v), 25°C, pH 8.5, 2 h, 136% residual activity); Halorubrum xinjiangense [Moshfegh 2013]
- octane (stable in presence of); Haloarcula sp. [Fukushima 2005]
- octane (strong protection against thermal inactivation); Bacillus licheniformis, Bacillus amyloliquefaciens [Khajeh 2001]
- octanol (2 h, 50% v/v, 92.7% residual activity); Halorubrum xinjiangense [Moshfegh 2013]
- octanol (20% (v/v), 25°C, pH 8.5, 2 h, 185.3% residual activity. 50% (v/v), 25°C, pH 8.5, 2 h, 92.7% residual activity); Halorubrum xinjiangense [Moshfegh 2013]
- styrene (stable in presence of); Haloarcula sp. [Fukushima 2005]
- tetradecane (2 h, 50% v/v, 126% residual activity); Halorubrum xinjiangense [Moshfegh 2013]
- tetradecane (20% (v/v), 25°C, pH 8.5, 2 h, 252% residual activity. 50% (v/v), 25°C, pH 8.5, 2 h, 126% residual activity); Halorubrum xinjiangense [Moshfegh 2013]
- toluene (2 h, 50% v/v, 91.5% residual activity); Halorubrum xinjiangense [Moshfegh 2013]
- toluene (20% (v/v), 25°C, pH 8.5, 2 h, 146.6% residual activity. 50% (v/v), 25°C, pH 8.5, 2 h, 91.5% residual activity); Halorubrum xinjiangense [Moshfegh 2013]
- toluene (stable in presence of); Haloarcula sp. [Fukushima 2005]
- toluene (strong protection against thermal inactivation); Bacillus licheniformis, Bacillus amyloliquefaciens [Khajeh 2001]
- xylene (2 h, 50% v/v, 141.4% residual activity); Halorubrum xinjiangense [Moshfegh 2013]
- xylene (20% (v/v), 25°C, pH 8.5, 2 h, 195% residual activity. 50% (v/v), 25°C, pH 8.5, 2 h, 141.4% residual activity); Halorubrum xinjiangense [Moshfegh 2013]
- xylene (stable in presence of); Haloarcula sp. [Fukushima 2005]

Crystal structure:
- alpha-amylase complexed with alpha-cyclodextrin; Sus scrofa [Larson 2010]
- AmyA, X-ray diffraction structure determination and analysis at 1.6 A resolution; Halothermothrix orenii [Sivakumar 2006]
- crystals of wild-type and F256W mutant alpha-amylase, crystals diffract to 2.1 a resolution; Homo sapiens [Ramasubbu 2004]
- enzyme complexed with 4-nitrophenyl alpha-D-maltoside, X-ray diffraction structure determination and analysis at 2.40 A resolution; Sus scrofa [Zhuo 2004]
- enzyme from salivary gland; Homo sapiens [Yoon 2005]
- enzyme in complex with carbohydrate and proteinaceous inhibitors; Homo sapiens [Nahoum 2000]
- hanging drop vapor diffusion method, using 24% (w/v) PEG 3350 and 3.5 mM CaCl2 in 10 mM Tris buffer pH 7.5; Bacillus amyloliquefaciens [Alikhajeh 2010]
- hanging-drop vapor-diffusion method, crystal structure is determined at 2.1 A resolution; Bacillus sp. (in: Bacteria) [Shirai 2007]
- hanging-drop vapour diffusion technique at 23°C. Monoclinic crystal (space group P2(1)) form of alpha-amylase in complex with maltose at 1.8 A resolution. A 1.6 A resolution orthorhombic crystal form (space group P2(1)2(1)2) of the native enzyme is presented. Four maltose molecules are observed in the maltose-alpha-amylase complex; Aspergillus niger [Vujicic-Zagar 2006]
- His-tagged recombinant protein, to 2.85 A resolution, space group P3221, one protein molecule per asymmetric unit. One bound calcium ion is found, coordinated to the side chains of Asn100 and Asp167, the main-chains of Arg158 and His201, and three water molecules. The overall structure is the TIM barrel structure with two additional domains, domain B protruding out of the barrel in the place of the beta3-alpha3 loop and domain C succeeding the catalytic barrel; Oryzias latipes [Mizutani 2012]
- HSAmy and HSAmy-ar both show characteristics of a protein with ordered secondary structures, suggesting that the overall conformation of HSamy still retains in the mutant HSAmy-ar. Single or double mutations also do not alter the overall conformation of the enzyme; Homo sapiens [Ragunath 2008]
- mutants Y105A/Y380A and H395A are crystallized; Hordeum vulgare [Nielsen 2008]
- purified dimeric enzyme, hanging drop vapour diffusion method, 0.001 ml of 10 mg/ml protein in 50 mM Tris-HCl, pH 7.5, is mixed with 0.001 ml of precipitation solution, three different successful variations, overview, 1 week, X-ray diffraction structure determination and analysis at 3.0 A resolution; Homo sapiens [Fisher 2006]
- purified modified enzyme TAAMOD, vapour diffusion, 10 mg/ml protein in 10 mM Tris, pH 7.5, and 5 mM CaCl2 against a solution of 20% PEG 4000, 0.4 M ammonium sulfate and 0.1 M MES, pH 7.2, 2 weeks, X-ray diffraction structure determination and analysis at 2.4 A reolution; Aspergillus oryzae [Siddiqui 2010]
- purified recombinant enzyme, microbatch technique by mixing of 0.0025 ml protein solution containing 10 mg/ml protein with 0.025 ml of precipitation solution, containing 80 mM sodium/potassium phosphate, pH 6.2, 8% PEG 3000, 4& PEG 3350, and 40 mM sodium thiocyanate, covering the mixture with 0.005 ml oil, 20°C, two weeks, X-ray diffraction structure determination and analysis at 2.5 A resolution; Klebsiella pneumoniae [Momma 2004]

References:
[Takagi 1971] Takagi, T.; Toda, H.; Isemura, T. Bacterial and mold amylases (1971), The Enzymes, 3rd Ed. (Boyer, P. D. , ed. ), 5, 235-271.
[Beers 1990] Beers, E.P.; Duke, S.H. Characterization of alpha-amylase from shoots and cotyledons of pea (Pisum sativum L.) seedlings (1990), Plant Physiol., 92, 1154-1163.
[Ali 1989] Ali, F.S.; Abdel-Moneim, A.A. Physico-chemical properties of Aspergillus flavus var. columnaris alpha-amylase (1989), Zentralbl. Mikrobiol., 144, 615-621.
[Graber 1989] Graber, M.; Combes, D. Effect of polyols on fungal alpha-amylase thermostability (1989), Enzyme Microb. Technol., 11, 673-677.
[Bajpai 1989] Bajpai, P.; Bajpai, P.K. High-temperature alkaline alpha-amylase from Bacillus licheniformis TCRDC-B13 (1989), Biotechnol. Bioeng., 33, 72-78.
[Hayashida 1988] Hayashida, S.; Teramoto, Y.; Inoue, T. Production and characterization of raw-potato-starch-digesting alpha-amylase from Bacillus subtilis 65 (1988), Appl. Environ. Microbiol., 54, 1516-1522.
[von Tigerstrom 1987] von Tigerstrom, R.G.; Stelmaschuk, S. Purification and partial characterization of an amylase from Lysobacter brunescens (1987), J. Gen. Microbiol., 133, 3437-3443.
[Shimizu 1978] Shimizu, M.; Kanno, M.; Tamura, M.; Suekane, M. Purification and some properties of a novel alpha-amylase produced by a strain of Thermoactinomyces vulgaris (1978), Agric. Biol. Chem., 42, 1681-1688.
[Zenin 1983] Zenin, C.T.; Park, Y.K. Purification and characterization of acid alpha-amylase from Paecilomyces sp. (1983), J. Ferment. Technol., 61, 109-112.
[Allam 1975] Allam, A.M.; Hussein, A.M.; Ragab, A.M. Amylase of the thermophilic actinomycete Thermomonospora vulgaris (1975), Z. Allg. Mikrobiol., 15, 393-398.
[Rick 1974] Rick, W.; Stegbauer, H.P. alpha-Amylase. Messung der reduzierenden Gruppen (1974), Methods Enzym. Anal. , 3rd Ed. (Bergmeyer, H. U. , ed. ), 1, 919-923.
[Laderman 1993] Laderman, K.A.; Davis, B.R.; Krutzsch, H.C.; Lewis, M.S.; Griko, Y.V.; Privalov, P.L.; Anfinsen, C.B. The purification and characterization of an extremely thermostable alpha-amylase from the hyperthermophilic archaebacterium Pyrococcus furiosus (1993), J. Biol. Chem., 268, 24394-24401.
[Stiefel 1973] Stiefel, D.J.; Keller, P.J. Preparation and some properties of human pancreatic amylase including a comparison with human parotid amylase (1973), Biochim. Biophys. Acta, 302, 345-361.
[Ikawa 1998] Ikawa, K.; Araki, H.; Tsujino, Y.; Hayashi, Y.; Igarashi, K.; Hatada, Y.; Hagihara, H.; Ozawa, T.; Ozaki, K.; Kobayashi, T.; Ito, S. Hyperexpression of the gene for a Bacillus alpha-amylase in Bacillus subtilis cells: enzymatic properties and crystallization of the recombinant enzyme (1998), Biosci. Biotechnol. Biochem., 62, 1720-1725.
[Nahoum 2000] Nahoum, V.; Roux, G.; Anton, V.; Rouge, P.; Puigserver, A.; Bischoff, H.; Henrissat, B.; Payan, F. Crystal structures of human pancreatic alpha-amylase in complex with carbohydrate and proteinaceous inhibitors (2000), Biochem. J., 346, 201-208.
[Abdel-Naby 1998] Abdel-Naby, M.A.; Hashem, A.M.; Esawy, M.A.; Abdel-Fattah, A.F. Immobilization of Bacillus subtilis alpha-amylase and characterization of its enzymatic properties (1998), Microbiol. Res., 153, 319-325.
[Mishra 1996] Mishra, R.S.; Maheshwari, R. Amylases of the thermophilic fungus Thermomyces lanuginosus: their purification, properties, action on starch and response to heat (1996), J. Biosci., 21, 653-672.
[Khajeh 2001] Khajeh, K.; Nemat-Gorgani, M. Comparative studies on a mesophilic and a thermophilic alpha-amylase (2001), Appl. Biochem. Biotechnol., 90, 47-55.
[Hagihara 2001] Hagihara, H.; Igarashi, K.; Hayashi, Y.; Endo, K.; Ikawa-Kitayama, K.; Ozaki, K.; Kawai, S.; Ito, S. Novel alpha-amylase that is highly resistant to chelating reagents and chemical oxidants from the alkaliphilic Bacillus isolate KSM-K38 (2001), Appl. Environ. Microbiol., 67, 1744-1750.
[Aquino 2003a] Aquino, A.C.; Jorge, J.A.; Terenzi, H.F.; Polizeli, M.L. Studies on a thermostable alpha-amylase from the thermophilic fungus Scytalidium thermophilum (2003), Appl. Microbiol. Biotechnol., 61, 323-328.
[Ramasubbu 2004] Ramasubbu, N.; Sundar, K.; Ragunath, C.; Rafi, M.M. Structural studies of a Phe256Trp mutant of human salivary alpha-amylase: implications for the role of a conserved water molecule in enzyme activity (2004), Arch. Biochem. Biophys., 421, 115-124.
[Deutch 2002] Deutch, C.E. Characterization of a salt-tolerant extracellular alpha-amylase from Bacillus dipsosauri (2002), Lett. Appl. Microbiol., 35, 78-84.
[Momma 2004] Momma, M.; Fujimoto, Z. Expression, crystallization and preliminary X-ray crystallographic studies of Klebsiella pneumoniae maltohexaose-producing alpha-amylase (2004), Acta Crystallogr. Sect. D, 60, 2352-2354.
[Fisher 2006] Fisher, S.Z.; Govindasamy, L.; Tu, C.; Agbandje-McKenna, M.; Silverman, D.N.; Rajaniemi, H.J.; McKenna, R. Structure of human salivary alpha-amylase crystallized in a C-centered monoclinic space group (2006), Acta Crystallogr. Sect. F, 62, 88-93.
[Geoffriau 2005] Geoffriau, E.; Suel, A.; Briard, M.; Peron, J.Y.; Garay, O.J. Evolution of amylase activity in tuberous-rooted chervil (Chaerophyllum bulbosum L.) roots during storage at various temperatures (2005), Acta Hortic., 682, 1153-1157.
[Fitter 2004] Fitter, J.; Haber-Pohlmeier, S. Structural stability and unfolding properties of thermostable bacterial alpha-amylases: a comparative study of homologous enzymes (2004), Biochemistry, 43, 9589-9599.
[Juge 2006] Juge, N.; Nohr, J.; Le Gal-Coeffet, M.F.; Kramhoft, B.; Furniss, C.S.; Planchot, V.; Archer, D.B.; Williamson, G.; Svensson, B. The activity of barley alpha-amylase on starch granules is enhanced by fusion of a starch binding domain from Aspergillus niger glucoamylase (2006), Biochim. Biophys. Acta, 1764, 275-284.
[Najafi 2005a] Najafi, M.F.; Kembhavi, A. One step purification and characterization of an extracellular alpha-amylase from marine Vibrio sp. (2005), Enzyme Microb. Technol., 36, 535-539.
[Yoon 2005] Yoon, S.; Robyt, J.F. Activation and stabilization of 10 starch-degrading enzymes by Triton X-100, polyethylene glycols, and polyvinyl alcohols (2005), Enzyme Microb. Technol., 37, 556-562.
[Hutcheon 2005] Hutcheon, G.W.; Vasisht, N.; Bolhuis, A. Characterisation of a highly stable alpha-amylase from the halophilic archaeon Haloarcula hispanica (2005), Extremophiles, 9, 487-495.
[Sivakumar 2006] Sivakumar, N.; Li, N.; Tang, J.W.; Patel, B.K.; Swaminathan, K. Crystal structure of AmyA lacks acidic surface and provide insights into protein stability at poly-extreme condition (2006), FEBS Lett., 580, 2646-2652.
[De 2005] De, M.; Das, K.P.; Chakrabartty, P.K. Purification and characterization of alpha-amylase from Bacillus amyloliquefaciens NCIM 2829 (2005), Indian J. Biochem. Biophys., 42, 287-294.
[Ertan 2006] Ertan, F.; Yagar, H.; Balkan, B. Some properties of free and immobilized alpha-amylase from Penicillium griseofulvum by solid state fermentation (2006), Prep. Biochem. Biotechnol., 36, 81-91.
[Zhuo 2004] Zhuo, H.; Payan, F.; Qian, M. Crystal structure of the pig pancreatic alpha-amylase complexed with rho-nitrophenyl-alpha-D-maltoside-flexibility in the active site (2004), Protein J., 23, 379-387.
[Vujicic-Zagar 2006] Vujicic-Zagar, A.; Dijkstra, B.W. Monoclinic crystal form of Aspergillus niger alpha-amylase in complex with maltose at 1.8 A resolution (2006), Acta Crystallogr. Sect. F, 62, 716-721.
[Uma Maheswar Rao 2007] Uma Maheswar Rao, J.L.; Satyanarayana, T. Purification and characterization of a hyperthermostable and high maltogenic alpha-amylase of an extreme thermophile Geobacillus thermoleovorans (2007), Appl. Biochem. Biotechnol., 142, 179-193.
[Buckow 2007] Buckow, R.; Weiss, U.; Heinz, V.; Knorr, D. Stability and catalytic activity of alpha-amylase from barley malt at different pressure-temperature conditions (2007), Biotechnol. Bioeng., 97, 1-11.
[Ghasemi 2007] Ghasemi, A.; Khajeh, K.; Ranjbar, B. Stabilization of Bacillus licheniformis alpha-amylase by specific antibody which recognizes the N-terminal fragment of the enzyme (2007), Int. J. Biol. Macromol., 41, 162-167.
[Lee 2006b] Lee, S.; Oneda, H.; Minoda, M.; Tanaka, A.; Inouye, K. Comparison of starch hydrolysis activity and thermal stability of two Bacillus licheniformis alpha-amylases and insights into engineering alpha-amylase variants active under acidic conditions (2006), J. Biochem., 139, 997-1005.
[Babacan 2007] Babacan, S.; Rand, A.G. Characterization of honey amylase (2007), J. Food Sci., 72, C050-C055.
[Yagar 2008] Yagar, H.; Ertan, F.; Balkan, B. Comparison of some properties of free and immobilized alpha-amylase by Aspergillus sclerotiorum in calcium alginate gel beads (2008), Prep. Biochem. Biotechnol., 38, 13-23.
[Shirai 2007] Shirai, T.; Igarashi, K.; Ozawa, T.; Hagihara, H.; Kobayashi, T.; Ozaki, K.; Ito, S. Ancestral sequence evolutionary trace and crystal structure analyses of alkaline alpha-amylase from Bacillus sp. KSM-1378 to clarify the alkaline adaptation process of proteins (2007), Proteins, 66, 600-610.
[Tripathi 2008] Tripathi, P.; Hofmann, H.; Kayastha, A.M.; Ulbrich-Hofmann, R. Conformational stability and integrity of alpha-amylase from mung beans: evidence of kinetic intermediate in GdmCl-induced unfolding (2008), Biophys. Chem., 137, 95-99.
[Khemakhem 2009] Khemakhem, B.; Ali, M.B.; Aghajari, N.; Juy, M.; Haser, R.; Bejar, S. Engineering of the alpha-amylase from Geobacillus stearothermophilus US100 for detergent incorporation (2009), Biotechnol. Bioeng., 102, 380-389.
[Nielsen 2008] Nielsen, M.M.; Seo, E.S.; Bozonnet, S.; Aghajari, N.; Robert, X.; Haser, R.; Svensson, B. Multi-site substrate binding and interplay in barley alpha-amylase 1 (2008), FEBS Lett., 582, 2567-2571.
[Ragunath 2008] Ragunath, C.; Manuel, S.G.; Venkataraman, V.; Sait, H.B.; Kasinathan, C.; Ramasubbu, N. Probing the role of aromatic residues at the secondary saccharide-binding sites of human salivary alpha-amylase in substrate hydrolysis and bacterial binding (2008), J. Mol. Biol., 384, 1232-1248.
[Alikhajeh 2010] Alikhajeh, J.; Khajeh, K.; Ranjbar, B.; Naderi-Manesh, H.; Lin, Y.H.; Liu, E.; Guan, H.H.; Hsieh, Y.C.; Chuankhayan, P.; Huang, Y.C.; Jeyaraman, J.; Liu, M.Y.; Chen, C.J. Structure of Bacillus amyloliquefaciens alpha-amylase at high resolution: implications for thermal stability (2010), Acta Crystallogr. Sect. F, 66, 121-129.
[Reyes-Sosa 2010] Reyes-Sosa, F.M.; Molina-Heredia, F.P.; De la Rosa, M.A. A novel alpha-amylase from the cyanobacterium Nostoc sp. PCC 7119 (2010), Appl. Microbiol. Biotechnol., 86, 131-141.
[Dheeran 2010] Dheeran, P.; Kumar, S.; Jaiswal, Y.K.; Adhikari, D.K. Characterization of hyperthermostable alpha-amylase from Geobacillus sp. IIPTN (2010), Appl. Microbiol. Biotechnol., 86, 1857-1866.
[Larson 2010] Larson, S.B.; Day, J.S.; McPherson, A. X-ray crystallographic analyses of pig pancreatic alpha-amylase with limit dextrin, oligosaccharide, and alpha-cyclodextrin (2010), Biochemistry, 49, 3101-3115.
[de Barros 2009] de Barros, M.C.; do Nascimento Silva, R.; Ramada, M.H.; Galdino, A.S.; de Moraes, L.M.; Torres, F.A.; Ulhoa, C.J. The influence of N-glycosylation on biochemical properties of Amy1, an alpha-amylase from the yeast Cryptococcus flavus (2009), Carbohydr. Res., 344, 1682-1686.
[Mollania 2010] Mollania, N.; Khajeh, K.; Hosseinkhani, S.; Dabirmanesh, B. Purification and characterization of a thermostable phytate resistant alpha-amylase from Geobacillus sp. LH8 (2010), Int. J. Biol. Macromol., 46, 27-36.
[Yadav 2009] Yadav, J.K.; Prakash, V. Thermal stability of alpha-amylase in aqueous cosolvent systems (2009), J. Biosci., 34, 377-387.
[Kubrak 2010] Kubrak, O.I.; Storey, J.M.; Storey, K.B.; Lushchak, V.I. Production and properties of alpha-amylase from Bacillus sp. BKL20 (2010), Can. J. Microbiol., 56, 279-288.
[Chi 2010] Chi, M.C.; Chen, Y.H.; Wu, T.J.; Lo, H.F.; Lin, L.L. Engineering of a truncated alpha-amylase of Bacillus sp. strain TS-23 for the simultaneous improvement of thermal and oxidative stabilities (2010), J. Biosci. Bioeng., 109, 531-538.
[Siddiqui 2010] Siddiqui, K.S.; Poljak, A.; De Francisci, D.; Guerriero, G.; Pilak, O.; Burg, D.; Raftery, M.J.; Parkin, D.M.; Trewhella, J.; Cavicchioli, R. A chemically modified alpha-amylase with a molten-globule state has entropically driven enhanced thermal stability (2010), Protein Eng. Des. Sel., 23, 769-780.
[Tachibana 1996] Tachibana, Y.; Mendez Leclerre, M.; Fujiwara, S.; Takagi, M.; Imanaka, T. Cloning and expression of the alpha-amylase gene from the hyperthermophilic archaeon Pyrococcus sp. KOD 1, and characterization of the enzyme (1996), J. Ferment. Bioeng., 82, 224-232.
[Onodera 2013] Onodera, M.; Yatsunami, R.; Tsukimura, W.; Fukui, T.; Nakasone, K.; Takashina, T.; Nakamura, S. Gene analysis, expression, and characterization of an intracellular alpha-amylase from the extremely halophilic archaeon Haloarcula japonica (2013), Biosci. Biotechnol. Biochem., 77, 281-288.
[Moshfegh 2013] Moshfegh, M.; Shahverdi, A.R.; Zarrini, G.; Faramarzi, M.A. Biochemical characterization of an extracellular polyextremophilic alpha-amylase from the halophilic archaeon Halorubrum xinjiangense (2013), Extremophiles, 17, 677-687.
[Perez-Pomares 2003] Perez-Pomares, F.; Bautista, V.; Ferrer, J.; Pire, C.; Marhuenda-Egea, F.C.; Bonete, M.J. alpha-Amylase activity from the halophilic archaeon Haloferax mediterranei (2003), Extremophiles, 7, 299-306.
[Fukushima 2005] Fukushima, T.; Mizuki, T.; Echigo, A.; Inoue, A.; Usami, R. Organic solvent tolerance of halophilic alpha-amylase from a Haloarchaeon, Haloarcula sp. strain S-1 (2005), Extremophiles, 9, 85-89.
[Zorgani 2014] Zorgani, M.A.; Patron, K.; Desvaux, M. New insight in the structural features of haloadaptation in alpha-amylases from halophilic Archaea following homology modeling strategy: folded and stable conformation maintained through low hydrophobicity and highly negative charged surface (2014), J. Comput. Aided Mol. Des., 28, 721-734.
[Mizutani 2012] Mizutani, K.; Toyoda, M.; Otake, Y.; Yoshioka, S.; Takahashi, N.; Mikami, B. Structural and functional characterization of recombinant medaka fish alpha-amylase expressed in yeast Pichia pastoris (2012), Biochim. Biophys. Acta, 1824, 954-962.
[De Oliveira 2016] De Oliveira, A.; Silvestre, M.; Garcia, N.; Alves-Prado, H.; Rodrigues, A.; Paz, M.; Fonseca, G.; Leite, R. Production and catalytic properties of amylases from Lichtheimia ramosa and Thermoascus aurantiacus by solid-state fermentation (2016), ScientificWorldJournal, 2016, 7323875 .
[Bhanja Dey 2015] Bhanja Dey, T.; Banerjee, R. Purification, biochemical characterization and application of alpha-amylase produced by Aspergillus oryzae IFO-30103 (2015), Biocatal. Agricult. Biotechnol., 4, 83-90 .
[Acer 2016] Acer, O.e.; Bekler, F.M.; Pirinccioglu, H.; Gueven, R.G.; Gueven, K. Purification and characterization of thermostable and detergent-stable alpha-amylase from Anoxybacillus sp. AH1 (2016), Food Technol. Biotechnol., 54, 70-77 .
[Wu 2018] Wu, X.; Wang, Y.; Tong, B.; Chen, X.; Chen, J. Purification and biochemical characterization of a thermostable and acid-stable alpha-amylase from Bacillus licheniformis B4-423 (2018), Int. J. Biol. Macromol., 109, 329-337 .
[Allala 2019] Allala, F.; Bouacem, K.; Boucherba, N.; Azzouz, Z.; Mechri, S.; Sahnoun, M.; Benallaoua, S.; Hacene, H.; Jaouadi, B.; Bouanane-Darenfed, A. Purification, biochemical, and molecular characterization of a novel extracellular thermostable and alkaline alpha-amylase from Tepidimonas fonticaldi strain HB23 (2019), Int. J. Biol. Macromol., 132, 558-574 .
[Santorelli 2016] Santorelli, M.; Maurelli, L.; Pocsfalvi, G.; Fiume, I.; Squillaci, G.; La Cara, F.; Del Monaco, G.; Morana, A. Isolation and characterisation of a novel alpha-amylase from the extreme haloarchaeon Haloterrigena turkmenica (2016), Int. J. Biol. Macromol., 92, 174-184 .
[Shukla 2015] Shukla, R.; Singh, S. Characteristics and thermodynamics of alpha-amylase from thermophilic actinobacterium, Laceyella sacchari TSI-2 (2015), Process Biochem., 50, 2128-2136 .